methylmercuric chloride
Rattus, Comparative Toxicogenomics Database, MeSH C004925

Methylmercuric chloride results in decreased activity of protein:
- GSTM1 (PMID 1793546)
